XRN2 (Homo sapiens): relations recorded in Comparative Toxicogenomics Database
This database curates links between chemicals and genes. Its gene-to-gene pairs are inferred by rule, often only because both genes are linked to the same chemical, so the cited papers may not show a direct effect.

XRN2 has its expression controlled by INS [PMID 28628672].
XRN2 has its state changed by OGA.
XRN2 is affected by 17beta-estradiol [PMID 22217510]; 2,4,6-tribromophenol [PMID 31675489]; 3,3',5,5'-tetrabromobisphenol A [PMID 31675489]; 3-isobutyl-1-methyl-7H-xanthine [PMID 28628672]; Bisphenol B [PMID 34186270]; CD437 [PMID 12958071]; CGP 52608 [PMID 28238834]; FR900359 [PMID 37730182]; aflatoxin B1 [PMID 27153756]; aristolochic acid A [PMID 33212167]; benzo[a]pyrene [PMID 27901495]; bisphenol A [PMID 31675489, 34186270, 37567409]; bisphenol F [PMID 28628672]; caffeine [PMID 35688186]; coumarin [PMID 35688186]; decabromodiphenyl ether [PMID 31675489]; deguelin [PMID 33512557]; dexamethasone [PMID 28628672]; dicrotophos [PMID 28302478]; doxorubicin [PMID 29803840]; enzyme inhibitor [PMID 23301498]; indometacin [PMID 28628672]; ivermectin [PMID 32959892]; nickel sulfate [PMID 22714537]; norethisterone acetate [PMID 22217510].
XRN2 is affected by ribonucleotide; rotenone [PMID 33512557]; sodium arsenite [PMID 22714537]; sunitinib [PMID 31533062].
XRN2 is in a complex with RORA.